2-(((3,5-dichlorophenyl)carbamoyl)oxy)-2-methyl-3-butenoic acid
Rattus norvegicus, Comparative Toxicogenomics Database, MeSH C101851

Interactions in context:
- 2-(((3,5-dichlorophenyl)carbamoyl)oxy)-2-methyl-3-butenoic acid binds to and affects the activity of AR protein (PMID 10188192)
- 2-(((3,5-dichlorophenyl)carbamoyl)oxy)-2-methyl-3-butenoic acid binds to and results in decreased activity of AR protein (PMID 16417039)
